Organism: Bacillus subtilis 168
Source: DBTBS 4.1

Genes; Synonyms; Direction; Genome position; function, COG ID and conserved groups, where given
uxaC; yjmA; +; 1300450..1301871; COG1904G
yjmB; +; 1301249..1302628
yjmC; +; 1303423..1304436; COG2055C
yjmD; +; 1304442..1305461; COG1063ER
uxuA; yjmE; +; 1305486..1306565; COG1312G
yjmF; +; 1306562..1307398; COG1028IQR
exuT; yjmG; +; 1307446..1308714; COG2271G
exuR; yjmH; +; 1308802..1309803; COG1609K
uxaB; yjmI; +; 1309880..1311322; COG0246G
uxaA; yjmJ; +; 1311319..1312812; COG2721G
Operon evidence: Genome analysis
Reference: Mekjian KR, et al. (1999), Rivolta C, et al. (1998)
Comments:
Binding factor
Regulation; Location; Absolute position; Binding seq.(cis-element); Experimental evidence
CcpA; Negative; +218:+240; 1301623..1301645; CAAATGAAAGCGTTATCAAATGT
Miwa Y, et al. (2000): RG
ExuR; Negative; -5:+39; 1300392..1300435; AAAACAAATCAAAATGTTAACGTTAACATTTTGAAATAGAATGA
Mekjian KR, et al. (1999): DB RG SDM
SigA; Promoter; -39:+9; 1300358..1300405; GAGATTGATCCCAAAGGAATATAAAGGTAAAATAAAAACAAATCAAAA
Mekjian KR, et al. (1999): PE SDM RG
SigE; Promoter; -46:+3; 1303322..1303370; TATAATATAAAGAATATTTAAAATAATTTGTAAATAAAATGTGTTTGTA
Mekjian KR, et al. (1999): PE RG
Terminator sequence; Absolute position; Position from stop codon; Free energy [kcal/mol]
Downstream of
GAAAAGGCTATCCTTCAAGCGGATAGCCTTCTTCATTAAATCA >>>>>>>> <<<<<<<<
uxaA

Regulated operon: uxaC-yjmBCD-uxuA-yjmF-exuTR-uxaBA
